L-arogenate hydro-lyase (decarboxylating; L-phenylalanine-forming)
KEGG reaction R00691

Equation
L-Arogenate <=> L-Phenylalanine + H2O + CO2

Compounds
H2O (C00001, H2O)
CO2 (C00011, CO2)
L-Phenylalanine (C00079, C9H11NO2)
L-Arogenate (C00826, C10H13NO5)

Substrate-product pairs
L-Phenylalanine / L-Arogenate (RC00360)

Pathways
Phenylalanine, tyrosine and tryptophan biosynthesis (map00400)
Metabolic pathways (map01100)
Biosynthesis of secondary metabolites (map01110)
Biosynthesis of amino acids (map01230)

Modules
Phenylalanine biosynthesis, chorismate => arogenate => phenylalanine (M00910)

Enzymes
prephenate dehydratase (EC 4.2.1.51)
arogenate dehydratase (EC 4.2.1.91)

Orthologs
cyclohexadienyl dehydratase (pheC, K01713)
prephenate dehydratase (pheA2, K04518): budding yeast PHA2
arogenate/prephenate dehydratase (ADT, PDT, K05359): Arabidopsis ADT6, ADT1, PD1, ADT2, ADT4, ADT5
chorismate mutase / prephenate dehydratase (pheA, K14170): E. coli pheA

Cross-references
RHEA: 12539
